Organism: Bacteroides thetaiotaomicron (strain ATCC 29148 / DSM 2079 / JCM 5827 / CCUG 10774 / NCTC 10582 / VPI-5482 / E50)

Member: Cytochrome c-552, gene nrfA (BT_1417), UniProt Q8A7V7, EC 1.7.2.2
  6 Fe(III)-[cytochrome c] + NH4(+) + 2 H2O = 6 Fe(II)-[cytochrome c] + nitrite + 8 H(+) [RHEA:13089]
  Cofactors: Ca(2+), heme c
  Location: Periplasm
  Evidence for the pathway: by sequence model

Pathway: nitrate reduction (assimilation) (nitrogen metabolism) in Bacteroides thetaiotaomicron (strain ATCC 29148 / DSM 2079 / JCM 5827 / CCUG 10774 / NCTC 10582 / VPI-5482 / E50).
